MNXR95585: 1-acylglycerol-3-phosphate O-acyltransferase 1 (C16:0, C18:1)

Reaction: (9Z)-octadecenoyl-CoA + Lysophosphatidic acid (homo sapiens, C16:0) = Phosphatidic acid (homo sapiens, C16:0, C18:1) + CoA
Not balanced or not checked.

The same reaction in each source database:
- BiGG AGPAT1_16_0_18_3 (1-acylglycerol-3-phosphate O-acyltransferase 1 (C16:0, C18:1)): Coenzyme A + Phosphatidic acid (homo sapiens, C16:0, C18:1) = Octadecenoyl-CoA (n-C18:1CoA) + Lysophosphatidic acid (homo sapiens, C16:0)
